Organism: Staphylococcus saprophyticus subsp. saprophyticus ATCC 15305
Source: RegPrecise 3
Regulator type: RNA regulatory element
Size: 1 genes in 1 operons
Method: comparative genomics reconstruction; positions are relative to the first gene's start codon

Regulated operons:
- leuS. Element: TATTAGTAATGTATA... at -240 (score 89.8). Genes: leuS (SSP1006): Leucyl-tRNA synthetase (EC 6.1.1.4).

Regulon: T-box(Leu) regulon
Biological process: Amino acid metabolism
Effector: Leu-tRNA
Regulator family: RF00230
Regulog: T-box(Leu) - Staphylococcaceae
